# SPEN
Organism: Homo sapiens
Identifier: Q96T58
Protein name: Msx2-interacting protein

Regulation collected from pathway and interaction resources:
- NCOR2 (Nuclear receptor corepressor 2) activates SPEN [DIP, HINT, HPRD, IntAct, Lit-BM-17, SIGNOR, SPIKE; PMID 24268649, 11331609, 15604093, 16713569]
- MSX2 (Homeobox protein MSX-2) activates SPEN [HPRD, SIGNOR, SPIKE; PMID 10451362, 19835636, 16713569]
- PAK1 (Serine/threonine-protein kinase PAK 1) inhibits SPEN [InnateDB, PhosphoPoint, PhosphoSite, REACH, RLIMS-P, SIGNOR, Sparser, iPTMnet, phosphoELM; PMID 15824732, 32863957]
- ATM (Serine-protein kinase ATM) acts on SPEN [SPIKE; PMID 17525332]
- RBBP8 (DNA endonuclease RBBP8) inhibits SPEN [SIGNOR; PMID 16287852]
- Signalling regulators without a cited paper, each acts on SPEN: CHEK1 [PhosphoSite, iPTMnet]
- AR (Androgen receptor) regulates transcription of SPEN [HTRIdb; PMID 20610535]
- ESR2 (Estrogen receptor beta) regulates transcription of SPEN [PAZAR; PMID 21235772]
- FOXP3 (Forkhead box protein P3) regulates transcription of SPEN [HTRIdb; PMID 20554955]
- SMARCA4 (SWI/SNF-related matrix-associated actin-dependent regulator of chromatin subfamily A member 4) regulates transcription of SPEN [PAZAR; PMID 19505939]
- hsa-miR-6779-5p targets the mRNA of SPEN [miRTarBase; PMID 36087384]
- Phosphorylation at Thr1059 by CHEK1 [PhosphoSite]
- Phosphorylation at Ser3486 by PAK1 [PhosphoSite, REACH, RLIMS-P, SIGNOR, Sparser, phosphoELM; PMID 15824732, 32863957]
- Phosphorylation at Thr3568 by PAK1 [PhosphoSite, Sparser, phosphoELM; PMID 32863957]
- Binding partners, no direction known: ATXN1 [HPRD, SPIKE; PMID 16713569]; CRK [DOMINO, HINT, IntAct, SPIKE; PMID 17474147, 35044719]; DLX5 [HPRD, SPIKE; PMID 10451362, 16713569]; HDAC1 [HPRD, SPIKE; PMID 11331609, 16713569]; HDAC2 [HPRD, SPIKE; PMID 11331609, 16713569]; MBD3 [HPRD, SPIKE; PMID 11331609, 16713569]; MTA2 [HPRD, SPIKE; PMID 11331609, 16713569]; NCK1 [DOMINO, SPIKE; PMID 17474147]; NCOA2 [Cui2007, Wang]; PIK3R1 [DOMINO, SPIKE; PMID 17474147]; PLCG1 [DOMINO, InnateDB, SPIKE; PMID 17474147]; RARA [HPRD, SPIKE; PMID 11331609, 16713569]; RBBP4 [HPRD, SPIKE; PMID 11331609, 16713569]; SOX9 [HPRD, SPIKE; PMID 11331609, 16713569]; UBE2L6 [HPRD, Lit-BM-17; PMID 16583136]

Intercellular roles and location: intracellular
NetPath pathways: Notch